9-tetradecenoic acid
Rattus norvegicus, Comparative Toxicogenomics Database, MeSH C054211

Effects on cell and tissue processes:
- [Cisplatin affects fatty acid metabolic process] which results in decreased abundance of 9-tetradecenoic acid, in Serum (PMID 39182635)
- [lard affects regulation of fatty acid metabolic process] which results in increased abundance of 9-tetradecenoic acid, in Mammary Glands, Animal (PMID 26115784)
